Organism: Bacteroides fragilis (strain ATCC 25285 / DSM 2151 / CCUG 4856 / JCM 11019 / LMG 10263 / NCTC 9343 / Onslow / VPI 2553 / EN-2)

Sub-pathway: AMP from IMP
Step 1 of 2: Adenylosuccinate synthetase, gene purA (BF3243), UniProt Q5LAD5, EC 6.3.4.4
  IMP + L-aspartate + GTP = N(6)-(1,2-dicarboxyethyl)-AMP + GDP + phosphate + 2 H(+) [RHEA:15753]
  Cofactors: Mg(2+)
  Location: Cytoplasm
  Function: Plays an important role in the de novo pathway of purine nucleotide biosynthesis. Catalyzes the first committed step in the biosynthesis of AMP from IMP.
  Evidence for the pathway: by sequence model

Pathway: AMP biosynthesis via de novo pathway (purine metabolism) in Bacteroides fragilis (strain ATCC 25285 / DSM 2151 / CCUG 4856 / JCM 11019 / LMG 10263 / NCTC 9343 / Onslow / VPI 2553 / EN-2).
